Metabolic basis of neutrophil dysfunction and neutropenia in G6PC3 deficiency
Insights into Neutrophil Dysfunction in Inherited Metabolic Disorders. Anja Wolf, et al. J Innate Immun. 2026;18(1). PMC13282112, F3

Metabolic basis of neutrophil dysfunction and neutropenia in G6PC3 deficiency. Loss of G6PC3 function impairs dephosphorylation of G6P and 1,5-AG6P within the ER, despite normal activity of the G6PT1. Accumulation of 1,5-AG6P in the cytosol inhibits glycolysis and the oxPPP, thereby reducing NADPH levels and impairing NOX2-dependent ROS production. Impaired glycolytic flux also limits UDP-sugar generation, compromising protein glycosylation in the ER and promoting ER stress. This metabolic disruption limits energy supply and impairs neutrophil survival and functions, such as chemotaxis and NET formation, ultimately leading to neutropenia. Figure created with BioRender (BioRender.com). NOX2, NADPH oxidase complex 2; oxPPP, oxidative pentose phosphate pathway
